Pathway figure: NEU1 disrupting fibronectinA5B1 interaction and inhibiting the Akt signaling pathway
Paper: Sialidase NEU1 suppresses progression of human bladder cancer cells by inhibiting fibronectin-integrin α5β1 interaction and Akt signaling pathway. Xiaoman Zhou, et al. Cell Commun Signal. 2020;18:44. PMC7066847, F7
Automatic matches of the figure's words to Homo sapiens gene names (unchecked): NEU1, AKT2, AKT3, AKT1

Caption: Model for NEU1 disrupting fibronectin-α5β1 interaction and inhibiting the Akt signaling pathway
